Reaction: UDP + H(+) + glucodigifucoside = digiproside + UDP-alpha-D-glucose
Mass and charge balanced.
Compounds:
- UDP (MNXM1102128; chebi:58223), C9H11N2O12P2, charge -3, SMILES O=C1C=CN([C@@H]2O[C@H](COP(=O)([O-])OP(=O)([O-])[O-])[C@@H](O)[C@H]2O)C(=O)N1
- H(+) (MNXM1; mnx:PROTON), H, charge 1, SMILES [H+]
- glucodigifucoside (MNXM727149; metacycM:CPD-10539), C35H54O13, charge 0, SMILES C[C@H]1O[C@H](O[C@H]2CC[C@@]3(C)[C@H](CC[C@@H]4[C@@H]3CC[C@]3(C)[C@@H](C5=CC(=O)OC5)CC[C@]43O)C2)[C@H](O)[C@@H](O)[C@H]1O[C@@H]1O[C@H](CO)[C@@H](O)[C@H](O)[C@H]1O
- digiproside (MNXM1104878; metacycM:CPD-10538), C29H44O8, charge 0, SMILES C[C@H]1O[C@H](O[C@H]2CC[C@@]3(C)[C@H](CC[C@@H]4[C@@H]3CC[C@]3(C)[C@@H](C5=CC(=O)OC5)CC[C@]43O)C2)[C@H](O)[C@@H](O)[C@H]1O
- UDP-alpha-D-glucose (MNXM1364019; chebi:58885), C15H22N2O17P2, charge -2, SMILES O=C1C=CN([C@@H]2O[C@H](COP(=O)([O-])OP(=O)([O-])O[C@H]3O[C@H](CO)[C@@H](O)[C@H](O)[C@H]3O)[C@@H](O)[C@H]2O)C(=O)N1

The same reaction in each source database:
- MetaCyc: UDP-alpha-D-glucose + digiproside => glucodigifucoside + UDP + H+
- ModelSEED: digiproside + UDP-GLUCOSE = UDP + glucodigifucoside
- ModelSEED: UDP-glucose + digiproside = UDP + glucodigifucoside

Names: RXN-9823.c; RXN-9823.c.metaexp.CPD-12575
EC numbers: 2.4.1
Source identifiers: MetaCyc RXN-9823, ModelSEED rxn25863, ModelSEED rxn37432
MetaNetX MNXR144133
